laccaic acid anthrone (cpd47802) in ModelSEED biochemistry

formula C16H11O6, charge -1, mass 299.259; SMILES Cc1c(C(=O)[O-])c(O)cc2cc3cc(O)cc(O)c3c(O)c12; InChIKey VWTAGIPTKSUDKR-UHFFFAOYSA-M

MetaCyc CPD-23441

Formed in:
- 7 H+ + 8 Malonyl-CoA => 2 H2O + 8 CoA + 8 CO2 + laccaic acid anthrone (rxn60485)
Consumed in:
- O2 + laccaic acid anthrone => H2O + flavokermesate (rxn58464)